MNXR205846: reaction in the MetaNetX namespace

Reaction: Chicory inulin [side 1] + H(+) [side 1] + ADP [side 1] + phosphate [side 1] = Chicory inulin [side 2] + ATP [side 1] + H2O [side 1]
Mass and charge balanced. Transport between compartments.
Compounds:
- Chicory inulin (MNXM1560632; vmhM:inulin), C228H382O191, charge 0, SMILES OC[C@H]1O[C@](CO[C@]2(CO[C@]3(CO[C@@]4(CO[C@]5(CO[C@]6(CO[C@]7(CO[C@]8(CO)O[C@H](CO)[C@@H](O)[C@@H]8O)O[C@H](CO)[C@@H](O)[C@@H]7O)O[C@H](CO)[C@@H](O)[C@@H]6O)O[C@H](CO)[C@@H](O)[C@@H]5O)O[C@H](CO)[C@@H](O)[C@@H]4O)O[C@H](CO)[C@@H](O)[C@@H]3O)O[C@H](CO)[C@@H](O)[C@@H]2O)(OC[C@@]2(OC[C@@]3(OC[C@@]4(OC[C@@]5(OC[C@@]6(OC[C@@]7(OC[C@@]8(OC[C@]9(OC[C@@]%10(OC[C@@]%11(OC[C@@]%12(OC[C@@]%13(OC[C@@]%14(OC[C@@]%15(OC[C@@]%16(OC[C@@]%17(OC[C@@]%18(OC[C@]%19(OC[C@@]%20(OC[C@@]%21(OC[C@@]%22(OC[C@@]%23(OC[C@@]%24(OC[C@@]%25(OC[C@@]%26(OC[C@@]%27(OC[C@@]%28(OC[C@@]%29(OC[C@@]%30(O[C@H]%31O[C@H](CO)[C@@H](O)[C@H](O)[C@H]%31O)O[C@H](CO)[C@@H](O)[C@@H]%30O)O[C@H](CO)[C@@H](O)[C@@H]%29O)O[C@H](CO)[C@@H](O)[C@@H]%28O)O[C@H](CO)[C@@H](O)[C@@H]%27O)O[C@H](CO)[C@@H](O)[C@@H]%26O)O[C@H](CO)[C@@H](O)[C@@H]%25O)O[C@H](CO)[C@@H](O)[C@@H]%24O)O[C@H](CO)[C@@H](O)[C@@H]%23O)O[C@H](CO)[C@@H](O)[C@@H]%22O)O[C@H](CO)[C@@H](O)[C@@H]%21O)O[C@H](CO)[C@@H](O)[C@@H]%20O)O[C@H](CO)[C@@H](O)[C@@H]%19O)O[C@H](CO)[C@@H](O)[C@@H]%18O)O[C@H](CO)[C@@H](O)[C@@H]%17O)O[C@H](CO)[C@@H](O)[C@@H]%16O)O[C@H](CO)[C@@H](O)[C@@H]%15O)O[C@H](CO)[C@@H](O)[C@@H]%14O)O[C@H](CO)[C@@H](O)[C@@H]%13O)O[C@H](CO)[C@@H](O)[C@@H]%12O)O[C@H](CO)[C@@H](O)[C@@H]%11O)O[C@H](CO)[C@@H](O)[C@@H]%10O)O[C@H](CO)[C@@H](O)[C@@H]9O)O[C@H](CO)[C@@H](O)[C@@H]8O)O[C@H](CO)[C@@H](O)[C@@H]7O)O[C@H](CO)[C@@H](O)[C@@H]6O)O[C@H](CO)[C@@H](O)[C@@H]5O)O[C@H](CO)[C@@H](O)[C@@H]4O)O[C@H](CO)[C@@H](O)[C@@H]3O)O[C@H](CO)[C@@H](O)[C@@H]2O)[C@@H](O)[C@@H]1O
- H(+) (MNXM1; mnx:PROTON), H, charge 1, SMILES [H+]
- ADP (MNXM40333; chebi:456216), C10H12N5O10P2, charge -3, SMILES NC1=NC=NC2=C1N=CN2[C@@H]1O[C@H](COP(=O)([O-])OP(=O)([O-])[O-])[C@@H](O)[C@H]1O
- phosphate (MNXM9; chebi:43474), HO4P, charge -2, SMILES [H]OP(=O)([O-])[O-]
- ATP (MNXM3; chebi:30616), C10H12N5O13P3, charge -4, SMILES NC1=NC=NC2=C1N=CN2[C@@H]1O[C@H](COP(=O)([O-])OP(=O)([O-])OP(=O)([O-])[O-])[C@@H](O)[C@H]1O
- H2O (WATER; mnx:WATER), H2O, charge 0, SMILES [H]O[H]

The same reaction in each source database:
- VMH INULINabc: Water [cytosol] + ATP [cytosol] + Chicory inulin [extracellular] => h [cytosol] + ADP [cytosol] + hydrogenphosphate [cytosol] + Chicory inulin [cytosol]
- VMH INULINabcpp: Water [cytosol] + ATP [cytosol] + Chicory inulin [periplasm] => h [cytosol] + ADP [cytosol] + hydrogenphosphate [cytosol] + Chicory inulin [cytosol]
